fullerene C60
Danio rerio, Comparative Toxicogenomics Database, MeSH C069837

Interactions in context:
- fullerene C60 inhibits the reaction [dichlorfop-methyl results in increased activity of CAT protein] (PMID 31935613)
- fullerene C60 analog promotes the reaction [Mercuric Chloride results in increased expression of MT2 mRNA] (PMID 23941233)

Effects on cell and tissue processes:
- fullerene C60 inhibits the reaction [[apatinib affects embryo development] which affects liver development], in Embryo, Nonmammalian, Liver (PMID 37551640)
- fullerene C60 inhibits the reaction [dichlorfop-methyl affects embryo development], in Embryo, Nonmammalian, Heart (PMID 31935613)
- fullerene C60 inhibits the reaction [[dichlorfop-methyl affects lipid catabolic process] which results in increased abundance of Malondialdehyde], in Embryo, Nonmammalian (PMID 31935613)
- fullerene C60 inhibits the reaction [dichlorfop-methyl results in decreased superoxide dismutase activity], in Embryo, Nonmammalian (PMID 31935613)
